MNXR130692: reaction in the MetaNetX namespace

Reaction: dopamine + H2O = tyramine + O2
Not balanced or not checked.
Compounds:
- dopamine (MNXM205; chebi:59905), C8H12NO2, charge 1, SMILES [NH3+]CCC1=CC=C(O)C(O)=C1
- H2O (WATER; mnx:WATER), H2O, charge 0, SMILES [H]O[H]
- tyramine (MNXM603; chebi:327995), C8H12NO, charge 1, SMILES [NH3+]CCC1=CC=C(O)C=C1
- O2 (MNXM735438; chebi:15379), O2, charge 0, SMILES O=O
EC numbers: 1.14.16.2 (tyrosine 3-monooxygenase); 1.14.18.1 (tyrosinase)

The same reaction in each source database:
- SABIO-RK 11664: O2 + Tyramine = H2O + Dopamine
